# Propylene
KEGG compound C11505
Also called: Propene

Properties
* Formula: C3H6
* Exact mass: 42.0470
* Mol weight: 42.08

Reactions
* Propylene + NADH + H+ + Oxygen <=> (2R)-1,2-Epoxypropane + NAD+ + H2O (R05729, EC 1.14.13.69)
* Propylene + NADH + H+ + Oxygen <=> (S)-1,2-Epoxypropane + NAD+ + H2O (R05730, EC 1.14.13.69)
* Propylene + NADH + H+ + Oxygen <=> 1,2-Epoxypropane + NAD+ + H2O (R07194, EC 1.14.13.69)

Cross-references
* CAS: 115-07-1
* PubChem: 13675
* ChEBI: 16052
* J-GLOBAL: J2.463E
